Relations of Homo sapiens desmosterol in Recon X, through Pathway Commons
Pathway Commons derived these pairs by rule from the database's reactions. Any PMIDs belong to those reactions, and may not test the pair.

desmosterol is produced from 7-dehydrodesmosterol [PMID 9465114, 10329655, 11111101]; cholesterol [PMID 11111101].
desmosterol is used to produce 7-dehydrodesmosterol [PMID 11111101]; FAD [PMID 17984220, 19520779, 19520780]; cholesterol [PMID 6833883, 11111101, 11519011, 17015489, 17984220, 18216769 and 2 more].